CKAP4
Organism: Homo sapiens
Identifier: Q07065
Protein name: Cytoskeleton-associated protein 4

Regulation collected from pathway and interaction resources:
- ZDHHC2 (Palmitoyltransferase ZDHHC2) acts on CKAP4 [dbPTM; PMID 19144824, 8314870]
- FZD8 (Frizzled-8) acts on CKAP4 [connectomeDB2020; PMID 28893174]
- hsa-miR-7-5p targets the mRNA of CKAP4 [miRTarBase; PMID 32346440]
- Palmitoylation at Cys100 by ZDHHC2 [dbPTM; PMID 19144824, 8314870]
- Binding partners, no direction known: ASCC2 [HPRD, SPIKE; PMID 16169070]

Intercellular roles and location: cell surface, intracellular, plasma membrane, receptor, transmembrane, transmembrane predicted